Reactions and enzymes of one metabolic pathway
- rosmarinate synthase (EC 2.3.1.140): caffeoyl-CoA + (R)-3-(3,4-dihydroxyphenyl)lactate = CoA + rosmarinate
   note: natural substrates
   ids: KEGG R03374; MetaCyc RXN-7633; BRENDA BR44001
- hydroxyphenylpyruvate reductase (EC 1.1.1.237) [Escherichia coli K-12 hcxB]: (R)-3-(3,4-dihydroxyphenyl)lactate + NADP+ = 3-(3,4-dihydroxyphenyl)pyruvate + NADPH + H+
   note: natural substrates
   ids: MetaCyc RXN-7632; BRENDA BR52505
- hydroxyphenylpyruvate reductase (EC 1.1.1.237) [Escherichia coli K-12 hcxB]; D-lactate dehydrogenase (EC 1.1.1.28) [Escherichia coli K-12 ldhA]: (R)-3-(3,4-dihydroxyphenyl)lactate + NAD+ = 3-(3,4-dihydroxyphenyl)pyruvate + NADH + H+
   note: natural substrates
   ids: KEGG R03373; MetaCyc RXN-7632_WOP; BRENDA BR52505_WOP
- tryptophan transaminase (EC 2.6.1.27) [Arabidopsis thaliana ISS1, TAA1, TAR1, TAR2]; dihydroxyphenylalanine transaminase (EC 2.6.1.49); tyrosine transaminase (EC 2.6.1.5) [Homo sapiens TAT; Mus musculus Tat; Arabidopsis thaliana ISS1, TAT]: L-dopa + 2-oxoglutarate = 3,4-dihydroxyphenylpyruvate + L-glutamate
   note: natural substrates
   ids: KEGG R02077; MetaCyc 2.6.1.49-RXN; SABIO-RK 2087; BRENDA BR47392
- tyrosine 3-monooxygenase (EC 1.14.16.2) [Homo sapiens TH; Mus musculus Th]: L-tyrosine + 5,6,7,8-tetrahydropteridine + dioxygen = L-dopa + 4a-hydroxytetrahydropteridine
   note: natural substrates
   ids: MetaCyc TYROSINE-3-MONOOXYGENASE-RXN
Gene names in square brackets are Swiss-Prot proteins with that EC number.

Pathway: rosmarinic acid biosynthesis II (MetaCyc pathway; reactions matched in BKMS-react)